Complex: Mupp1-Dlg4-Syngap1-CamkII complex
Species: Rattus norvegicus
Database: CORUM
Description: The SynGAP-alpha-MUPP1-CAMKII complex is a component of the NMDAR supramolecular structure in hippocampal pyramidal neurons. The integrity of this complex is critical for synaptic NMDAR-dependent AMPA receptor trafficking.
Functions: synaptic transmission
Cell line: hippocampal neurons
Purification: coimmunoprecipitation
Reference: PMID 15312654

Subunits (5):
- Camk2a (calcium/calmodulin-dependent protein kinase II alpha): Calcium/calmodulin-dependent protein kinase type II subunit alpha
- Camk2b (calcium/calmodulin-dependent protein kinase II beta): Calcium/calmodulin-dependent protein kinase type II subunit beta 
- Dlg4 (discs large MAGUK scaffold protein 4): Disks large homolog 4
- Mpdz (multiple PDZ domain crumbs cell polarity complex component): Multiple PDZ domain protein 
- Syngap1 (synaptic Ras GTPase activating protein 1): Ras/Rap GTPase-activating protein SynGAP
